Caption: Schematic view of possible role of Scly in glucose and lipid metabolism in the liver. Scly decomposes Sec (yellow circles) obtained from selenoprotein degradation into alanine (ala) and the Se form selenide. This Se will reenter the selenoprotein synthesis pathway by the action of SPS enzymes. Selenoproteins are mostly involved in cell detoxification reactions, such as breakdown of hydrogen peroxide (H2O2). Oxidative status influences the activity of insulin signaling inhibitor protein PTP1B, a phosphatase that disrupts the insulin signaling cascade by dephosphorylating the insulin receptor (IR) and its substrate (IRS). This results in attenuation of downstream events regulated by Akt, such as gene transcription, glucose uptake, and lipogenesis. Se from Scly activity regulates PTP1B levels (dashed arrow), favoring the negative regulation of insulin signaling.
Paper: Disruption of the Selenocysteine Lyase-Mediated Selenium Recycling Pathway Leads to Metabolic Syndrome in Mice. Lucia A. Seale, et al. Mol Cell Biol. 2012 Oct;32(20):4141-4154. PMC3457337, Fig 10
Pathway figure: Schematic view of possible role of Scly in glucose and lipid metabolism in the liver
